CDP-D-arabinitol (cpd24188) in ModelSEED biochemistry

formula C14H23N3O15P2, charge -2, mass 537.0; SMILES Nc1ccn([C@@H]2O[C@H](COP(=O)([O-])OP(=O)([O-])OC[C@@H](O)[C@H](O)[C@H](O)CO)[C@@H](O)[C@H]2O)c(=O)n1; InChIKey DPJKHFICSGCNIR-GFIXSNHQSA-L

Synonyms: CDP-D-arabitol

MetaCyc CPD-14117

Formed in:
- H+ + CDP-D-xylulose + NADH-P-OR-NOP <=> CDP-D-arabinitol + NAD-P-OR-NOP (rxn23391)
- NADPH + H+ + CDP-D-xylulose <=> NADP + CDP-D-arabinitol (rxn37179)
- NADH + H+ + CDP-D-xylulose <=> NAD + CDP-D-arabinitol (rxn37180)